A drug

Properties
- Formula: C4H6O6. C6H13NO3
- Exact mass: 297.1060
- Mol weight: 297.26

Efficacy
- Hypoglycemic, Enhancer (beta-glucocerebrosidase)

This drug is Afegostat tartrate (USAN).
KEGG drug D09577

Comment
- Treatment of Gaucher disease

Cross-references
- CAS: 919364-56-0
- PubChem: 124490317
- LigandBox: D09577
